Nostrin (MGI:MGI:3606242)
Organism: Mus musculus
Type: Gene Ontology causal activity model

Annotated activities:
- Nostrin has DNA binding [direct assay: PMID 16171775]
- Nostrin acts causally upstream of or within negative regulation of DNA-templated transcription [direct assay: PMID 16171775]
Other statements:
- Nostrin (located in nucleus) [direct assay: PMID 16171775]